A lipid-related gene of Rattus norvegicus (LIPID MAPS Proteome Database).

Summary: mouse homolog plays a role in intestinal cholesterol absorption [RGD, Feb 2006]
Function: Plays a major role in cholesterol homeostasis. Is critical for the uptake of cholesterol across the plasma membrane of the intestinal enterocyte. Is the direct molecular target of ezetimibe, a drug that inhibits cholesterol absorption (By similarity). Lack of activity leads to multiple lipid transport defects. The protein may have a function in the transport of multiple lipids and their homeostasis. Acts as a negative regulator of NPC2 and down-regulates its expression and secretion by inhibiting its maturation and accelerating its degradation (By similarity)
Ptm: Highly glycosylated.
Similarity: Belongs to the patched family
Similarity: Contains 1 SSD (sterol-sensing) domain
Subcellular Location: Apical cell membrane; Multi-pass membrane protein. Cell membrane; Multi-pass membrane protein. Note=Subfractionation of brush border membranes from proximal enterocytes suggests considerable association with the apical membrane fraction. Exists as a predominantly cell surface membrane expressed protein.
Subunit: Interacts with RAB11A, MYO5B and RAB11FIP2. Interaction with RAB11A, MYO5B and RAB11FIP2 is required for proper transport to the plasma membrane upon cholesterol depletion (By similarity). Interacts with NPC2 (By similarity)
Tissue Specificity: Small intestine showed the highest level of expression. Expression in other tissues including gall bladder, liver, testis and stomach is also observed. Along the duodenum- ileum axis, the levels vary in different segments of the intestine with peak expression in the proximal jejunum. Protein expression is confined to the enterocyte. Discrete localization to the epithelial layer bordering the luminal space along the crypt- villus axis. Protein expression in the enterocyte is observed closest to the luminal space. Expression in enterocytes from the proximal (jejunum) but not in the distal (ileum) region
KEGG pathways: Fat digestion and absorption
Reactome pathways: Lipid digestion, mobilization, and transport; Metabolism; Metabolism of lipids and lipoproteins; Trafficking of dietary sterols
GO function: drug binding (IDA); hedgehog receptor activity (IEA)
GO process: cholesterol biosynthetic process (IEA); intestinal cholesterol absorption (IEA); lipoprotein metabolic process (IEA); response to drug (IEP)
GO component: brush border membrane (IDA); integral component of membrane (IEA)
Domains: Niemann-Pick C type protein; Patched; Sterol-sensing domain

The entry described above is Npc1l1, NPC1-like 1 (Rattus norvegicus).